Pathway figure: Diagrammatic representation of insulin on growth factor signaling through the Ras-Raf, MEK-ERK signaling pathway with downstream effects on gene transcription through ERK translocation
Paper: The Role of Intracellular Signaling in Insulin-mediated Regulation of Drug Metabolizing Enzyme Gene and Protein Expression. Sang K. Kim, et al. Pharmacol Ther. ;113(1):88-120. PMC1828071, F3
Possible Homo sapiens genes, matched automatically to the figure's text: GRB2, CRK, GRB10

Caption: A diagrammatic representation of insulin on growth factor signaling through the Ras-Raf, MEK-ERK signaling pathway with downstream effects on gene transcription through ERK translocation.
